(aminomethyl)phosphonate degradation in Acinetobacter baylyi ADP1
Subsystem of OptFlux repository model iAbaylyiV4, a genome-scale metabolic model of Acinetobacter baylyi ADP1. It holds 1 reaction and 1 gene.
The model file names no subsystems; reactions are grouped by the subsystem or pathway that their identifiers have in BiGG, VMH, KEGG or MetaCyc, so a group may be only a fragment of its pathway.

1. inorganic pyrophosphatase
   pyrophosphate + h2o => 2 phosphate  (cytosol)
   Genes: ppa